Pathway figure: Pivotal role of the NGF/TrkA signaling pathway in PDAC
Paper: Unraveling the Connection: Pancreatic Cancer Cells and Schwann Cells. Ingrid Garajová, et al. J Clin Med. 2024 Mar;13(6). PMC10971231, F2
Automatic matches of the figure's words to Homo sapiens gene names (unchecked): NGF, GDNF, TRPV1, ASIC3, BDNF

Caption: Pivotal role of the NGF/TrkA signaling pathway in PDAC. NGF binds to two receptors: low-affinity p75NTR and high-affinity TrkA receptors. NGF binding to a TrkA receptor mediates proliferation, differentiation, and survival via the activation of the Ras/MAPK, PI3K/AKT, and PLCγ pathways. NGF binding to the p75NTR receptor activates JNK and NF-κB. These mediate opposing effects of survival and apoptosis, respectively. Beyond NGF, several other neurotrophic molecules such as BDNF, NT-3, and NT-4/5 play a role in nerve growth. BDNF and NT-4 bind to the TrkB receptor and NT-3 to the TrkC receptor. GDNF binds to the GFR-α1-RET receptor. Effects of NGF increase the nociceptive ion channels, receptors, and peptides, such as BR, Na, Ca, K, CGRP, SP, BDNF, TRPV1, ASIC3, and p75. The red arrows show possible sites of NGF/TrkA signaling pathway inhibition. 1: NGF antagonists; 2: inhibitors of NGF binding to TrkA, and 3: TrkA inhibitors. Abbreviations: TrkA, tropomyosin receptor kinase A; NGF, nerve growth factor; MAPK, mitogen-activated protein kinase; PI3K, phosphatidylinositol-3-kinase; PLCγ, phospholipase Cγ; JNK, c-Jun N-terminal kinase; NF-κB, nuclear factor-κB; BDNF, brain-derived neurotrophic factor; neurotrophin-3 (NT-3); neurotrophin-4/5 (NT-4/5); TrkB, tropomyosin receptor kinase B; TrkC, tropomyosin receptor kinase C; GDNF, glial-derived neurotrophic factor; BR, bradykinin receptor; Na, sodium; Ca, calcium; K, potassium; CGRP, calcitonin gene-related peptide; SP, substance P; TRPV1, transient receptor potential cation channel subfamily V member 1; and ASIC3, acid-sensing ion channel 3
